cis-Benzeneglycol (cpd02529) in ModelSEED biochemistry

formula C6H8O2, charge 0, mass 112.0; SMILES O[C@@H]1C=CC=C[C@@H]1O; InChIKey YDRSQRPHLBEPTP-OLQVQODUSA-N

Synonyms: (1R,2S)-cyclohexa-3,5-diene-1,2-diol; cis-1,2-dihydrobenzene-1,2-diol; cis-benzene glycol; cis-cyclohexa-3,5-diene-1,2-diol; cis-1,2-Dihydrobenzene-1,2-diol; cis-Cyclohexa-3,5-diene-1,2-diol; rel-(1R,2S)-cyclohexa-3,5-diene-1,2-diol

KEGG C04091; MetaCyc CPD-288; ChEBI 16190

Formed in:
- NADH + O2 + H+ + Benzene => NAD + cis-Benzeneglycol (rxn02526, EC 1.14.12.3)
Consumed in:
- NAD + cis-Benzeneglycol => NADH + H+ + Catechol (rxn00583, EC 1.3.1.19)